triphenylethylene
Danio rerio, Comparative Toxicogenomics Database, MeSH C037749

Interactions in context:
- triphenylethylene binds to and results in increased activity of ESR1 protein (PMID 33049310)
- triphenylethylene binds to and results in increased activity of ESR2B protein (PMID 33049310)
